tRNA (adenine(22)-N(1))-methyltransferase
Rhea reaction RHEA:43144

Enzyme classification: EC 2.1.1.217, tRNA (adenine(22)-N(1))-methyltransferase
Equation: adenosine(22) in tRNA + S-adenosyl-L-methionine = N(1)-methyladenosine(22) in tRNA + S-adenosyl-L-homocysteine + H(+)
Participants:
- adenosine(22) in tRNA: GENERIC:10361; reactive part AMP residue (CHEBI:74411, position 22)
- S-adenosyl-L-methionine [S-adenosyl-L-methionine zwitterion]: CHEBI:59789; formula C15H23N6O5S, charge 1; SMILES C[S+](CC[C@H]([NH3+])C(=O)[O-])C[C@H]1O[C@@H](n2cnc3c(N)ncnc32)[C@H](O)[C@@H]1O
- N(1)-methyladenosine(22) in tRNA: GENERIC:10362; reactive part N(1)-methyladenosine 5'-phosphate residue (CHEBI:74491, position 22)
- S-adenosyl-L-homocysteine [S-adenosyl-L-homocysteine zwitterion]: CHEBI:57856; formula C14H20N6O5S, charge 0; SMILES Nc1ncnc2c1ncn2[C@@H]1O[C@H](CSCC[C@H]([NH3+])C(=O)[O-])[C@@H](O)[C@H]1O
- H(+) [hydron]: CHEBI:15378; formula H, charge 1; SMILES [H+]
Reaction SMILES (left to right): *O[C@H]1[C@@H](O)[C@H](N2C=NC3=C2N=CN=C3N)O[C@@H]1COP(*)(=O)[O-].C[S+](CC[C@H]([NH3+])C(=O)[O-])C[C@H]1O[C@@H](N2C=NC3=C2N=CN=C3N)[C@H](O)[C@@H]1O>>*O[C@H]1[C@@H](O)[C@H](N2C=NC3=C2N=CN(C)C3=N)O[C@@H]1COP(*)(=O)[O-].NC1=NC=NC2=C1N=CN2[C@@H]1O[C@H](CSCC[C@H]([NH3+])C(=O)[O-])[C@@H](O)[C@H]1O.[H+]
Status: approved, chemically balanced.
Gene Ontology function: GO:0160105 tRNA (adenine(22)-N1)-methyltransferase activity
Cross-references: MetaCyc RXN-12472
Specific form of: an adenosine in tRNA + S-adenosyl-L-methionine = an N(1)-methyladenosine in tRNA + S-adenosyl-L-homocysteine + H(+) (RHEA:49132)

Enzymes curated in Swiss-Prot (1 proteins, 1 organisms):
- Bacillus subtilis (strain 168): trmK, tRNA (adenine(22)-N(1))-methyltransferase (P54471; experimental; PMID:18420655)

Literature: PMID:18420655, PMID:20052680
